Altered neurotransmission in development leads to Hippocampal anatomy, Altered
Key event relationship 3243, AOP-Wiki
Upstream event: Altered neurotransmission in development
Downstream event: Hippocampal anatomy, Altered

Taxa (evidence): Vertebrates (high), Invertebrates (high), rat (moderate), mouse (moderate), human
Life stages: During brain development (high), Development (high)
Sex: Male (high), Female (high)

Part of:
- Binding to voltage gate sodium channels during development leads to cognitive impairment (AOP 442)

Description:
It is well established that neurons extend and retract their pre and postsynaptic processes dependent on the level of neuronal activation (Andrae et a., 2014). These growth processes determine the basic shape of a neuron and its regions of afferent and efferent connections, processes critical during brain development. Neural systems encode information structurally via the wiring between neurons and this wiring is modulated by the electrical activity in both the developing and adult nervous systems. Establishment of synaptic connectivity begins as a diffuse process that is refined in an activity-dependent manner during development (Pan and Monje, 2020). Disruption of the formation of precise neural circuits during the prenatal and perinatal stages of brain development may underlie neurodevelopmental disorders.
At birth, an infant’s brain contains more neurons than present in the adult. As the child grows, experiences strengthen circuits that prove more relevant and weaken others. This process of overgrowth followed by selective activity-dependent elimination is key to forming an adaptive brain, with waves of neuronal cell death and dramatic reduction in connecting axonal fibers occurring during development (Anosike et al., 2023). The process whereby a subset of synapses is removed, while others are maintained is called synaptic pruning. It is a fundamental property of the mammalian CNS, it occurs in response to changes in neural activity, and it is most prominent in the developing nervous system (Faust et al., 2021). The lack of activity at most synapses on a neuron can lead to the eventual death of that cell. As such, interference with electrical signaling during development can certainly influence connectivity of the developing brain.
The activity-dependent processes alter both the structure of the axonal bouton of presynaptic and the dendritic spine of the postsynaptic neuron. Spines can change in shape, volume, density, and location. Overall activity levels can increase or decrease spine number, dendritic branches can be expanded or eliminated, axons removed or redirected to novel destinations based on the level of activity with the synaptic network. Denervation inducing a total lack of neuronal activity can induce axonal growth and expansion to other areas.
Spontaneous neurotransmitter release plays an important role in shaping neuronal morphology as well as modulating the properties of newly forming synaptic connections in the brain (Andreae and Burrone, 2018). Excessive or insufficient neurotransmission during critical windows of development can affect the complexity of the connectivity within pre and post-synaptic neurons, leading to altered synaptic density and connectivity. The delicate balance between excitatory (glutamatergic) and inhibitory (GABAergic) neurotransmission shapes brain circuitry, and when perturbed, it can lead to abnormal network activity (Cherubini et al., 2021). This has been widely studied in the hippocampus.
There are two types of structural remodelling, one occurs fast (minutes to hours), the other on a more protracted (hours, days, weeks) timescale. Activity-dependent remodelling can occur at ultrastructural, network, and regional levels, and in the developing nervous system as well as the mature brain (see review by Fauth and Tetzlaff, 2016). Changes in neuronal architecture driven by activity are known to occur in all brain areas studied to date including the hippocampus.

Evidence collection:
This KER was originally created as part of an evidence-based AOP informed IATA for deltamethrin for developmental neurotoxicity hazard characterization. The IATA case study was developed to support human health risk assessment of deltamethrin pesticide active substance and as a proof-of-concept on the applicability of the data provided in the Developmental Neurotoxicity In vitro Battery to apply mechanistic understanding of toxicity pathways for regulatory decision making (DNT IVB OECD., 2023). Using systematic searches and expert knowledge the initial KER was updated by an EFSA Working Group.

Biological plausibility:
The biological plausibility of altered neurotransmission during the development and further impairment of hippocampal anatomy is strong. Extensive evidence supports the notion that disruption of neurotransmission during development can induce micro-structural morphological changes in the hippocampus. This can occur because of various factors such as genetic mutations, brain damage, environmental toxins, and stress during vulnerable periods of brain development.
Impaired synaptic transmission may occur at pre- or postsynaptic level and involves disruption of the normal functioning of neurotransmitters, their receptors, or scaffolding proteins. The strength of the synaptic transmission can be modulated by the amount of neurotransmitter released, the number of receptors on the postsynaptic cell, and their sensitivity to the neurotransmitter due to alterations in the number and conductance of postsynaptic receptors (Graziane and Dong, 2022; Hestrin, 2015). In case of presynaptic dysfunction, either too much or too little neurotransmitter may be released into the synaptic cleft, whereas in postsynaptic dysfunction, the postsynaptic neuron may not respond adequately to that neurotransmitter. In both cases, the altered synaptic transmission may have pre- or postsynaptic morphological consequences, including e.g. number of docked vesicles at the nerve terminal, or the number, density and morphology of dendrite spines. These changes may affect the structure and function of neural circuits and may underlie behavioral deficits (Bonnycastle et al., 2021).

Empirical evidence:
The evidence supporting this KER is considered moderate. Neurites of single cells in culture grow and retract depending on the level of neuronal activation (Cohan and Kater, 1986). Pharmacological block of action potentials by saxitoxin curtails synaptic transmission in PC12 and SH-SY5Y cell lines and inhibits neurite outgrowth (O’Neill et al., 2017). Electrical stimulation to activate synaptic transmission induces rapid input-specific changes in dendritic structure; however, these changes are reversed when neurotransmission is blocked (Kirov and Harris, 1999). These phenomena have been demonstrated in developing hippocampal cultures, dissociated neuronal cultures, organotypic slices and in intact organisms. The number, volume, density, and shape of dendritic spines can all be altered with electrical stimulation. Spine growth is input specific, occurs only close to activated parts of the dendrite, and can be eliminated by blocking synaptic transmission at the postsynaptic receptor. Chronic blockade of neuronal activity leads to the reversible growth of dendritic spines in the hippocampus, while persistent activity-dependent changes in spine structure contributes to the development and refinement of neural circuitry (Maletic-Savatic et al., 1999; Kirov and Harris, 1999).
Cultured cortical neurons deprived of action potentials by an extended period of tetrodotoxin (TTX) treatment initially showed a marked increase in size and frequency of mEPSCs, indicating a rise in the postsynaptic response to glutamate. Morphologically, these neurons retracted their dendrites, lost dendritic spines, and eventually degenerated over a period of 1–2 weeks. Neuronal morphological deterioration was prevented by blockade of glutamatergic AMPA receptors (Fishbein and Segal, 2007). As such, the block of action potential generation and consequent neurotransmission impairment can lead to altered morphology by both direct and indirect means.
Both higher and lower levels of activity can drive structural change in positive and negative directions, at ultrastructural and macrostructural scales. For example, unrelated to neuronal damage, elevated levels of electrical activity accompanying epilepsy reduce spine number (Geineisman et al., 1990). Sensory deprivation leading to lower activity levels in neurons can increase the number of newly formed spines. Some examples include monocular deprivation in the mouse that eliminates electrical activity in visual cortex neurons in one hemisphere, doubles the number of newly formed spines in the binocular region of the same hemisphere (Hofer et al., 2009). Similarly, trimming the whiskers of rats to eliminate excitation of somatosensory neurons leads to an increased number of spines and an outgrowth of dendritic trees into the barrel field of the cortex (Vees et al., 1998). With a delay of several days, axons from the neighboring neurons, unaffected by the deprivation, grow toward the deprived region. These adjacent neurons, although unaffected by the deprivation, experience altered activity levels, triggering their axonal growth. In both visual and somatosensory models, structural plasticity is most pronounced during specific limited time windows in brain development.
In the hippocampus, electrical stimulation of afferents alters spine number and morphology of pyramidal and granule cell neurons in vitro and in vivo (Kirov et al., 2004; Kirov and Harris, 1999; Geineisman et al., 1990; Maletoc-Savatic et al., 1999) and increases neurogenesis in the adult dentate gyrus (Chun et al., 2006; 2009; Gilbert et al., 2020).
Activity-dependent structural changes in connectivity have been amply documented in adult networks and in the developing brain. It is widely accepted that activity-dependent morphological growth and restructuring is paramount in development. Specific patterns of change may be different in the mature versus the developing nervous system, but that activity is the trigger of structural change is not in doubt.
Dose and temporal concordance
Dose-response data is lacking for this KER. For future research, it is critical to generate data in which the upstream KE is modulated in a ‘dose-response’ manner to better support the causative relationship.
Essentiality
The evidence is clear that synapse formation, synapse pruning, and the establishment and fine tuning of neural circuits in the developing brain requires neurotransmission. As such, alterations in neurotransmission during development drive changes in post-synaptic structure in the hippocampus.

Uncertainties and inconsistencies:
Changes in connectivity have not been directly linked to electrical activity per se, but neuronal activity is essential to trigger complex molecular signaling cascades, which mediate to the corresponding structural changes. In many cases, calcium signaling is used as a surrogate measure of electrical activity at the synapse as postsynaptic calcium level is largely dictated by neuronal activity. However, the detailed relation between calcium, activity, and spine dynamics is more complex, as the calcium level is also regulated by other signals such as neurotrophins and adhesion molecules (Stoop and Poo, 1996; Bixby et al., 1994).

Known modulating factors:
Although activity dependent alterations in synaptic structure occur in both males and females, hormones can modulate their extent, serving to stabilize connections in some cases, while destabilizing and eliminating connections in others. Other hormonal systems, notably glucocorticoids can modulate activity-dependent structural change.

Quantitative understanding:
Several theoretical and computational models of structural plasticity exist and range from simple single neuron connections to complex neural networks. Both dynamics of dendritic spines on a brief timescale to longer timelines of structural connectivity have been described and reviewed by Fauth and Telzlaff (2016).

Response-response relationship:
The connection between activity and structural change is well documented and the nature of the structural alteration can be growth and stabilization or destabilization and elimination at the synaptic level. Elimination of entire neurons can occur in complete absence of activity, while at the same time, absence of activity can trigger growth of adjacent neurons to a denervated site.

Time scale:
Seconds to minutes, hours to days, days to weeks, mature and immature organisms

Feedback loops:
There are currently no known Feedforward/Feedback loops influencing this KER.

Taxonomic applicability:
This KER is supported from rodent models, in which hippocampal brain slices have been studied ex vivo. Despite the hippocampus is structurally quite different among mammals, birds and reptiles, its function in spatial memory is highly conserved (Striedter, 2016). This suggests, with some uncertainty, that this KER is also applicable to multiple species.
Activity-dependent alterations in brain connectivity and synaptic structure occurs in males and females, in all mammals, at all life stages, and is especially prominent during development. Structural remodeling also occurs in the non-mammalian species.

References:
Andreae LC, Burrone J. The role of neuronal activity and transmitter release on synapse formation. Curr Opin Neurobiol. 2014 Aug;27(100):47-52. doi: 10.1016/j.conb.2014.02.008
Andreae LC, Burrone J. The role of spontaneous neurotransmission in synapse and circuit development. J Neurosci Res. 2018 Mar;96(3):354-359. doi: 10.1002/jnr.24154
Anosike NL, Adejuwon JF, Emmanuel GE, Adebayo OS, Etti-Balogun H, Nathaniel JN, Omotosho OI, Aschner M, Ijomone OM. Necroptosis in the developing brain: role in neurodevelopmental disorders. Metab Brain Dis. 2023 Mar;38(3):831-837. doi: 10.1007/s11011-023-01203-9
Bixby JL, Grunwald GB, Bookman RJ. Ca2+ influx and neurite growth in response to purified N-cadherin and laminin. J Cell Biol. 1994 Dec;127(5):1461-75. doi: 10.1083/jcb.127.5.1461
Bonnycastle K, Davenport EC, Cousin MA. Presynaptic dysfunction in neurodevelopmental disorders: Insights from the synaptic vesicle life cycle. J. Neurochem. 2021; 157: 179–207. https://doi.org/10.1111/jnc.15035
Cherubini E, Di Cristo G, Avoli M. Dysregulation of GABAergic Signaling in Neurodevelomental Disorders: Targeting Cation-Chloride Co-transporters to Re-establish a Proper E/I Balance. Front Cell Neurosci. 2022 Jan 5;15:813441. doi: 10.3389/fncel.2021.813441
Chun SK, Sun W, Park JJ, Jung MW. Enhanced proliferation of progenitor cells following long-term potentiation induction in the rat dentate gyrus. Neurobiol Learn Mem. 2006 Nov;86(3):322-9. doi: 10.1016/j.nlm.2006.05.005. Epub 2006 Jul 7. PMID: 16824772.
Chun SK, Sun W, Jung MW. LTD induction suppresses LTP-induced hippocampal adult neurogenesis. Neuroreport. 2009 Sep 23;20(14):1279-83. doi: 0.1097/WNR.0b013e3283303794. PMID: 1963358
Cohan CS, Kater SB,1986. Suppression of neurite elongation and growth cone motility by electrical activity. Science,27;232(4758):1638-40. doi: 10.1126/science.3715470
Faust TE, Gunner G, Schafer DP,2021. Mechanisms governing activity-dependent synaptic pruning in the developing mammalian CNS. Nat Rev Neurosci 22, 657–673. https://doi.org/10.1038/s41583-021-00507-y
Fauth M, Tetzlaff C. Opposing Effects of Neuronal Activity on Structural Plasticity. Front Neuroanat. 2016 Jun 28;10:75. doi: 10.3389/fnana.2016.00075
Fishbein I, Segal M. Miniature synaptic currents become neurotoxic to chronically silenced neurons. Cereb Cortex. 2007 Jun;17(6):1292-306. doi: 10.1093/cercor/bhl037
Geinisman Y, Morrell F, deToledo-Morrell L. Increase in the relative proportion of perforated axospinous synapses following hippocampal kindling is specific for the synaptic field of stimulated axons. Brain Res. 1990 Jan 22;507(2):325-31. doi: 10.1016/0006-8993(90)90291-i
Gilbert J, O'Connor M, Templet S, Moghaddam M, Di Via Ioschpe A, Sinclair A, Zhu LQ, Xu W, Man HY. NEXMIF/KIDLIA Knock-out Mouse Demonstrates Autism-Like Behaviors, Memory Deficits, and Impairments in Synapse Formation and Function. J Neurosci. 2020 Jan 2;40(1):237-254. doi: 10.1523/JNEUROSCI.0222-19.2019
Graziane N, Dong Y. (2022). Isolation of Synaptic Current. In: Graziane N, Dong Y (eds) Electrophysiological analysis of synaptic transmission. Neuromethods, vol 187. Humana, New York, NY, 2022, pp 101–110 (https://doi.org/10.1007/978-1-0716-2589-7_8)
Hestrin S,2011. Neuroscience. The strength of electrical synapses. Science,21;334(6054):315-6. doi: 10.1126/science.1213894
Hofer SB, Mrsic-Flogel TD, Bonhoeffer T, Hübener M. (2009). Experience leaves a lasting structural trace in cortical circuits. Nature 457,313–317.doi:10.1038/nature07487
Kirov SA, Goddard CA, Harris KM. Age-dependence in the homeostatic upregulation of hippocampal dendritic spine number during blocked synaptic transmission. Neuropharmacology. 2004 Oct;47(5):640-8. doi: 10.1016/j.neuropharm.2004.07.039
Kirov SA, Harris KM. Dendrites are more spiny on mature hippocampal neurons when synapses are inactivated. Nat Neurosci. 1999 Oct;2(10):878-83. doi: 10.1038/13178.
Maletic-Savatic M, Malinow R, Svoboda K. Rapid dendritic morphogenesis in CA1 hippocampal dendrites induced by synaptic activity. Science. 1999 Mar 19;283(5409):1923-7. doi: 10.1126/science.283.5409.1923
O'Neill K, Musgrave IF, Humpage A. Extended Low-Dose Exposure to Saxitoxin Inhibits Neurite Outgrowth in Model Neuronal Cells. Basic Clin Pharmacol Toxicol. 2017 Apr;120(4):390-397. doi: 10.1111/bcpt.12701
Pan Y and Monje M,2020. Activity Shapes Neural Circuit Form and Function: A Historical Perspective. Journal of Neuroscience, 40 (5) 944-954. https://doi.org/10.1523/JNEUROSCI.0740-19.2019
Stoop R, Poo MM. Synaptic modulation by neurotrophic factors: differential and synergistic effects of brain-derived neurotrophic factor and ciliary neurotrophic factor. J Neurosci. 1996 May 15;16(10):3256-64. doi: 10.1523/JNEUROSCI.16-10-03256.1996
Striedter GF. Evolution of the hippocampus in reptiles and birds. J Comp Neurol. 2016 Feb 15;524(3):496-517
Vees AM, Micheva KD, Beaulieu C, Descarries L. Increased number and size of dendritic spines in ipsilateral barrel field cortex following unilateral whisker trimming in postnatal rat. J Comp Neurol. 1998 Oct 12;400(1):110-24